Studying the tumor microenvironment and engineering of tumor organoids
Gastrointestinal cancer organoids—applications in basic and translational cancer research. Therese Seidlitz, et al. Exp Mol Med. 2021 Oct;53(10):1459-1470. PMC8569219, F6

a To analyze the interaction between cancer cells and the tumor microenvironment, gastrointestinal tumor organoids were co-cultivated with cancer-associated fibroblasts (CAFs). b To analyze the interaction between immune cells and malignant cells, to study the interaction and to allow the testing of immunotherapeutic approaches, gastrointestinal tumor organoids were co-cultivated with immune cells. c Wild-type organoids can be engineered into tumor organoids using CRISPR/Cas9 by generating tumorigenic mutations to study tissue-specific oncogenic pathway alterations, to monitor cancer initiation and progression and to functionally analyze (candidate) oncogenes.

Automatic matches of the figure's words to Homo sapiens gene names (unchecked): TP53, KRAS, APC, SMAD4, PIK3CA, BRAF, GREM1, CDKN2A, GC, CDH1, RHOA, PTEN, NF1, BAP1, TF
Automatic matches of the figure's words to Mus musculus gene names (unchecked): Caf, Kras, Apc, Smad4, Pik3ca, Braf, Grem1, Cdkn2a, Gc, Cdh1, Rhoa, Pten, Nf1, Bap1
